1,4-phenylenebis(methylene)selenocyanate
Homo sapiens, Comparative Toxicogenomics Database, MeSH C074153

1,4-phenylenebis(methylene)selenocyanate results in increased expression of mRNA:
- CASP3, CDKN1A, CDKN1B, FAS (PMID 12844480)
- GPX5 (PMID 16399772)
- TP53 (PMID 17205524)

1,4-phenylenebis(methylene)selenocyanate results in decreased expression of mRNA:
- CCND1, CCND2, MYC, PCNA (PMID 12844480)
- NFKB1, PTGS2 (PMID 16399772)

1,4-phenylenebis(methylene)selenocyanate affects the expression of protein:
- CFL2, HSPE1, NME6, SSBP1 (PMID 18444160)

1,4-phenylenebis(methylene)selenocyanate results in decreased expression of protein:
- AKT1, PTGS2 (PMID 16399772)
- KLK3 (PMID 17205524)

Interactions in context:
- AR protein promotes the reaction [1,4-phenylenebis(methylene)selenocyanate results in increased expression of TP53 mRNA] (PMID 17205524)
- 1,4-phenylenebis(methylene)selenocyanate binds to and results in decreased activity of CYP1A1 protein (PMID 21732699)
- 1,4-phenylenebis(methylene)selenocyanate binds to and results in decreased activity of CYP1A2 protein (PMID 21732699)
- 1,4-phenylenebis(methylene)selenocyanate binds to and results in decreased activity of CYP1B1 protein (PMID 21732699)
- 1,4-phenylenebis(methylene)selenocyanate binds to and results in decreased activity of CYP2A13 protein (PMID 21732699)
- 1,4-phenylenebis(methylene)selenocyanate binds to and results in decreased activity of CYP2A6 protein (PMID 21732699)
